Pathway figure: TLR4 signalling
Paper: Endogenous toll-like receptor ligands and their biological significance. Li Yu, et al. J Cell Mol Med. 2010 Nov;14(11):2592-2603. PMC4373479, F1
Candidate Homo sapiens genes, from OCR of the figure and alias matching: TLR4, MYD88, TIRAP, TRAF6, IRAK4, TRAF3, IRF3

Caption: TLR4 signalling. TLR4 engagement initiates MyD88-dependent and independent signalling pathway and leads to production of inflammatory cytokines and type I IFN. AP-1, activating protein-1; CD14, cluster of differentiation 14; IKK, IκB kinase; IRAK, IL-1R-associated kinase; IRF, IFN regulatory factor; LPS, lipopolysaccharide; MAPK, mitogen-activated protein kinase; MD-2, myeloid differentiation protein-2; MyD88, myeloid differentiation primary-response protein 88; TAK, TGF-β activated kinase; TBK, TANK binding kinase; TIRAP, Toll/interleukin-1 receptor domain-containing adaptor protein; TLR, toll-like receptor; TRAF, tumour necrosis factor receptor-associated factor; TRAM, TRIF-related adaptor molecule; TRIF, TIR-domain-containing adaptor inducing IFN-β; NF-κB, nuclear factor kappa B.
